MNXR186582: nalidixate export

Reaction: nalidixic acid anion (MNXM158656) [side 1] = nalidixic acid anion (MNXM158656) [side 2]
Mass and charge balanced. Transport between compartments.
Compounds:
- nalidixic acid anion (MNXM158656; chebi:62070), C12H11N2O3, charge -1, SMILES CCN1C=C(C(=O)[O-])C(=O)C2=C1N=C(C)C=C2

The same reaction in each source database:
- ModelSEED rxn45921 (nalidixate export): Nalidixic acid [inside] = Nalidixic acid [outside]
